# Tbc1d1 (TBC1 domain family, member 1)

Organism: Mus musculus
Source: PhosphoSitePlus regulatory sites

Modified sites with a known effect (5):
- S231 phosphorylation: RPMRKSFsQPGLRSL | process: signaling pathway regulation; transcription, inhibited | note: AMPK/TBC1D1 signaling; destabilizes PPARG; Insulin signaling | PMID 35061665; 38701557
- T499 phosphorylation: NRAKRSLtESLESIL | function: activity, inhibited | note: reduces inhibitory effect on TBC1D1 on GLUT4 translocation | PMID 19740738
- S501 phosphorylation: AKRSLTEsLESILSR | function: activity, inhibited | note: reduces inhibitory effect on TBC1D1 on GLUT4 translocation | PMID 19740738
- T590 phosphorylation: AFRRRANtLSHFPVE | function: activity, inhibited; phosphorylation | note: reduces inhibitory effect on TBC1D1 on GLUT4 translocation; p70S6K phosphorylation | PMID 18215134; 19740738
- S660 phosphorylation: PRLNPSAsSPNFFKY | function: molecular association, regulation | process: carcinogenesis, induced; cell motility, induced; cell growth, induced; transcription, induced; signaling pathway regulation | protein binding: FZD7 (induced) | note: induces the WNT pathway | PMID 36371204

Protein type: DEUBIQUITINASE; GAP; GAP, Rab; Ubiquitin-specific protease
UniProt: Q60949
